LRP6 (LDL receptor related protein 6)
Homo sapiens, PhosphoSitePlus regulatory sites

Protein type: Membrane protein, integral; Receptor, misc.
UniProt: O75581

Modified sites with a known effect (7):
- S1420 phosphorylation: YVVHGPAsVPLGYVP | function: molecular association, regulation | process: carcinogenesis, induced; cell growth, induced; transcription, induced; signaling pathway regulation | protein binding: axin 1 (disrupted) | note: induces Wnt/?-catenin signaling pathway | PMID 16513652; 35277657
- S1431 phosphorylation: GYVPHPSsLSGSLPG | function: molecular association, regulation | protein binding: axin 1 (disrupted) | PMID 16513652
- T1479 phosphorylation: SSSSTKGtYFPAILN | function: activity, induced; molecular association, regulation | process: transcription, induced; signaling pathway regulation | protein binding: axin 1 (induced) | note: induces WNT signaling | PMID 16341016; 17569865; 35487243
- S1490 phosphorylation: AILNPPPsPATERSH | function: activity, induced; molecular association, regulation; phosphorylation | process: cell cycle regulation; carcinogenesis, induced; cell growth, induced; transcription, induced; signaling pathway regulation; transcription, altered | protein binding: axin 1 (induced); caveolin-1 (induced) | note: induces WNT signaling; Wnt signaling; induces the Wnt/?-catenin signalling pathway; induces Wnt/?-catenin signaling pathway | PMID 14731402; 16341017; 16890161; 21887268; 22558232; 25500543; 25735981; 27821587; 34615853; 35277657; 35487243; 35637196
- T1548 phosphorylation: YAPSRRMtSVATAKG | function: molecular association, regulation; intracellular localization | protein binding: G-alpha(s) (induced) | note: mutation impairs G-alpha-s movement to plasma membrane | PMID 21406690
- T1572 phosphorylation: EPVPPPPtPRSQYLS | function: activity, induced; molecular association, regulation | process: transcription, induced; signaling pathway regulation | protein binding: axin 1 (induced) | note: Wnt-beta-catenin signaling; increased B-catennin/TCF4 activity; Regulation of Wnt pathway | PMID 21887268; 22558232; 25500543
- S1607 phosphorylation: HLYPPPPsPCTDSS_ | function: activity, induced; molecular association, regulation | process: signaling pathway regulation | protein binding: axin 1 (induced) | note: Regulation of Wnt pathway | PMID 21887268
